Sensory axonal peripheral neuropathy leads to Decreased, Neuronal network function in adult brain
Key event relationship 3066, AOP-Wiki
Upstream event: Sensory axonal peripheral neuropathy
Downstream event: Decreased, Neuronal network function in adult brain

Part of:
- Neuron defect induced early behavioral change (AOP 471)